Text mining of the figure suggests these Homo sapiens genes: MSC, HGF, NGF

Caption: Mechanisms of mechanical loading–induced cartilage degeneration and synovitis. Abnormal mechanical load distribution on articular cartilage disrupts its homeostatic equilibrium, triggering adaptive or catabolic responses in chondrocytes. This process leads to an increased synthesis of matrix metalloproteinases (MMPs) and adenosine diphosphate nicotinamide adenine dinucleotide synthase (ADAMTS), promoting the expression of proinflammatory cytokines and mediators such as interleukin-1β (IL-1β) and cyclooxygenase-2 (COX-2), and other proinflammatory cytokines and mediators, accompanied by elevated reactive oxygen species production, disrupted tissue hydration, and matrix fragmentation. Proinflammatory cytokines such as IL-1β and TNF-α play a central role in cartilage destruction: they not only inhibit glycosaminoglycan and type II collagen synthesis but also directly stimulate chondrocyte MMP production. Furthermore, damage-associated molecular patterns originating from the inflammatory environment activate toll-like receptors (TLRs) on the surfaces of synovial macrophages, fibroblasts, and monocytes, thereby exacerbating synovitis through the NF-κB signaling pathway. These activated cells release a cascade of catabolic mediators, including MMP-1, MMP-3, MMP-13, IL-1β, TNF-α, and IL-6, collectively driving the onset and progression of synovitis in osteoarthritis
Paper: Platelet-rich plasma in cartilage repair: biological mechanisms and clinical perspectives. Mingzhu Li, et al. Front Sports Act Living. 2026 Apr 29;8(NA). PMC13167981, F1
Pathway figure: Mechanical loading–induced cartilage degeneration and synovitis
